(indol-3-yl)acetate + ATP + H(+) = (indol-3-yl)acetyl-AMP + diphosphate
Rhea reaction RHEA:69719

Left side:
- (indol-3-yl)acetate [indole-3-acetate]: CHEBI:30854; formula C10H8NO2, charge -1; SMILES O=C([O-])Cc1c[nH]c2ccccc12
- ATP [ATP(4−)]: CHEBI:30616; formula C10H12N5O13P3, charge -4; SMILES Nc1ncnc2c1ncn2[C@@H]1O[C@H](COP(=O)([O-])OP(=O)([O-])OP(=O)([O-])[O-])[C@@H](O)[C@H]1O
- H(+) [hydron]: CHEBI:15378; formula H, charge 1; SMILES [H+]
Right side:
- (indol-3-yl)acetyl-AMP [indole-3-acetyl-AMP(1−)]: CHEBI:188353; formula C20H20N6O8P, charge -1; SMILES Nc1ncnc2c1ncn2[C@@H]1O[C@H](COP(=O)([O-])OC(=O)Cc2c[nH]c3ccccc23)[C@@H](O)[C@H]1O
- diphosphate [diphosphate(3−)]: CHEBI:33019; formula HO7P2, charge -3; SMILES O=P([O-])([O-])OP(=O)([O-])O
Reaction SMILES (left to right): O=C([O-])CC1=CN/C2=C\C=C/C=C\12.NC1=NC=NC2=C1N=CN2[C@@H]1O[C@H](COP(=O)([O-])OP(=O)([O-])OP(=O)([O-])[O-])[C@@H](O)[C@H]1O.[H+]>>NC1=NC=NC2=C1/N=C\N2[C@@H]1O[C@H](COP(=O)([O-])OC(=O)CC2=CNC3=C2/C=C\C=C/3)[C@@H](O)[C@H]1O.O=P([O-])([O-])OP(=O)([O-])O
Status: approved, chemically balanced.
Comment: RHEA:69719 part of RHEA:69715
Specific form of: a carboxylate + ATP + H(+) = an acyl-AMP + diphosphate (RHEA:56896)

Enzymes curated in Swiss-Prot (1 proteins, 1 organisms):
- Aromatoleum aromaticum (strain DSM 19018 / LMG 30748 / EbN1) (Azoarcus sp. (strain EbN1)): iaaB, Indoleacetate--CoA ligase (Q5P603; physiological direction left-to-right; experimental; PMID:27102732)

Literature: PMID:27102732
